Target: trophoblast glycoprotein
Class: protein
Family: Tumour-associated antigens
Genes: human TPBG; mouse Tpbg; rat Tpbg

Ligands:
- anatumomab mafenatox (antibody, binding, selective; pKd 8.9; human; PMID 11437414)
- naptumomab estafenatox (antibody, binding, selective; pKd 9.0; human; PMID 20463598)